Organism: Pseudomonas aeruginosa PAO1
Location: Unknown
General function: chemotaxis, signal transduction
Specific function: signal transducer activity

Protein: probable chemotaxis protein (chpC, PA0415)